A biochemical reaction

Equation
[(4S)-4-(5,5-Dimethylcyclohex-1-en-1-yl)-cyclohex-1-en-1-yl]methanol + Oxygen + [Reduced NADPH---hemoprotein reductase] <=> (4S)-4-(5,5-Dimethylcyclohex-1-en-1-yl)cyclohex-1-ene-1-carbaldehyde + 2 H2O + [Oxidized NADPH---hemoprotein reductase]

Compounds
  H2O (C00001, H2O)
  Oxygen (C00007, O2)
  [Reduced NADPH---hemoprotein reductase] (C03024)
  [Oxidized NADPH---hemoprotein reductase] (C03161)
  [(4S)-4-(5,5-Dimethylcyclohex-1-en-1-yl)-cyclohex-1-en-1-yl]methanol (C22012, C15H24O)
  (4S)-4-(5,5-Dimethylcyclohex-1-en-1-yl)cyclohex-1-ene-1-carbaldehyde (C22013, C15H22O)

Substrate-product pairs
  [(4S)-4-(5,5-Dimethylcyclohex-1-en-1-yl)-cyclohex-1-en-1-yl]methanol / (4S)-4-(5,5-Dimethylcyclohex-1-en-1-yl)cyclohex-1-ene-1-carbaldehyde (RC01033)

The reaction described above: [(4S)-4-(5,5-dimethylcyclohex-1-en-1-yl)-cyclohex-1-en-1-yl]methanol,[reduced NADPH---hemoprotein reductase]:oxygen oxidoreductase
KEGG reaction R12228

Enzymes
  zealexin A1 synthase (EC 1.14.14.160)

Comment
  the second step of three-step reaction (see R12226, R12227+R12228+R12229)
